Possible Homo sapiens genes, matched automatically to the figure's text: PAEP, TCFL5, PPY, SERPINA1, SHPK, TYR, PSPH

Caption: Biochemical pathway for phenylalanine and tyrosine biosynthesis. Small-molecule abbreviations: AGN, L-arogenate; CHA, chorismate; DAHP, 2-keto-3-deoxy-D-arabino-heptulosonate 7-P; DHQ, dehydroquinate; DHS, dehydroshikimate; E4P, erythrose-4-P; EPSP, enolpyruvylshikimate 3-P; HPP, 4-hydroxyphenylpyruvate; PEP, phosphoenolpyruvate; PHE, phenylalanine; PPA, prephenate; PPY, phenylpyruvate; SHK, shikimate; S3P, shikimate-3-P; TYR, tyrosine. Enzyme acronyms: [Aat], aromatic aminotransferase; [AroA], DAHP synthase; [AroB] DHQ synthase; [AroC], dehydroquinase; [AroD], SHK dehydrogenase; [AroE], SHK kinase; [AroF], EPSP synthase; [AroG], CHA synthase; [AroQ/AroR/AroH], CHA mutase; [PheA], prephenate dehydratase; [TyrAc], prephenate (cyclohexadienyl) dehydrogenase; [*Aat], periplasmic aromatic aminotransferase; [*AroQ], periplasmic chorismate mutase; [*PheC], periplasmic cyclohexadienyl dehydratase. (In P. aeruginosa, the only organism so far shown to have *Aat, it belongs to the *AatIβ grouping.) The flow route that progresses from PPA → AGN → TYR is shown in grey because this is a minor route in both P. aeruginosa and S. typhimurium. Different homology groups known so far that correspond with a given catalytic step are distinguished by Roman numeral subscripts, for example AroAI or AroAII. Subgroups within a homology group carry a further identifier, for example AroAIα or AroAIβ . As far as possible, these identifiers have been chosen to accommodate (within the constraints of logical naming) established precedents of naming. For example, the two homology groups of AroA were originally distinguished as class I or class II [50], and α and β subgroups for family-I DAHP synthases were defined recently [24]. AroCI and AroCII have been distinguished as biosynthetic or catabolic dehydroquinase, respectively, but this is a misnomer as many genomes use AroCII for aromatic amino acid biosynthesis (G.X. and R.A.J., unpublished data). Thus far, AroEI is used exclusively in Bacteria, and AroEII exclusively in Archaea [14]. The AroQIα group of chorismate mutases has been so named to reflect previous reference to them as AroQ [22, 46]. Likewise, AroRIβreflects previous reference to it as AroR [32]. The α, β and γ subgrouping identifiers for Aat reflect the subgroupings within family-I aminotransferases defined by Jensen and Gu [3]. Color-coding is used to illustrate the substantial difference between P.aeruginosa and S. typhimurium in deployment of different homolog or analog proteins (numbers within boxes indicate the number of paralogs), chorismate mutase fusions (peg-and-hole matches) and periplasm-localized enzymes.
Paper: The emerging periplasm-localized subclass of AroQ chorismate mutases, exemplified by those from Salmonella typhimurium and Pseudomonas aeruginosa. David H Calhoun, et al. Genome Biol. 2001;2(8):research0030.1-research0030.16. PMC55327, F1
Pathway figure: Biochemical pathway for phenylalanine and tyrosine biosynthesis
